Extracellular exchange in Cricetulus griseus
Subsystem of iCHOv1, a genome-scale metabolic model of Cricetulus griseus. It holds 602 reactions.

Boundary reactions, extracellular space, leaves the system: 2 Hydroxybutyrate; 2-Methylcitrate; 3,4-Dihydroxyphenylethyleneglycol; 3,4-Dihydroxy-L-phenylalanine; 3-(4-Hydroxyphenyl)pyruvate; 3',5'-Cyclic GMP; D-3-Amino-isobutanoate; L-3-Amino-isobutanoate; 3-hydroxy butyryl carnitine; 3-hydroxydodecanoylcarnitine; 3-hydroxydecanoylcarnitine; 3-hydroxyhexadecanoylcarnitine; 3-Methylimidazoleacetic acid; 3-Methyl-2-oxobutanoate; (S)-3-Methyl-2-oxopentanoate; 3-hydroxy-tetradecanoyl carnitine; 3 UMP; 4-Aminobutanoate; 4-Aminobutanal; 4hdebrisoquine c; 4-Hydroxyphenylacetate; Trans 4 Hydroxy L proline; 4-Methyl-2-oxopentanoate; 4-Methylpentanal; 4mtolbutamide c; 4-Nitrophenol; 4-Nitrophenyl sulfate; 4-Pyridoxate; 5alpha-Dihydrotestosterone; 5alpha-Dihydrotestosterone glucuronide; 5alpha-Dihydrotestosterone sulfate; Isomaltose; Hydrosulfide; Chitobiose; Pentaglutamyl folate (DHF); 5-Formyltetrahydrofolate; L-3-Cyanoalanine; 4-nitrophenyl phosphate(2-); Dihydroneopterin; 5homeprazole c; 5-Hydroxy-L-tryptophan; 5-Methylthioadenosine; 3-Keto-beta-D-galactose; 5-Methyltetrahydrofolate; 5-Oxoproline; Lactose-6P; Galactosylglycerol; 3-Ketolactose; Gamma-Glutamyl-beta-cyanoalanine; Uroporphyrinogen I(8-); Pentaglutamyl folate (THF); Haxglutamyl folate (DHF); 6 beta hydroxy testosterone; Hexaglutamyl folate (THF); Heptaglutamyl folate (DHF); Coproporphyrinogen I; Gamma-Glutamyl-3-aminopropiononitrile; Heptaglutamyl folate (THF); Fatty acid 9-cis-retinol; Xanthurenic acid; Lepidimoide; GM4-pool; GM2-pool; GM1-pool; Chenodeoxycholate; (5Z,9E,14Z)-(8xi,11R,12S)-11,12-epoxy-8-hydroxyicosa-5,9,14-trienoate; Zinc; 12-Hydroperoxyeicosa-5,8,10,14-tetraenoate; Alloxan; 3'-carboxy-alpha-chromanol; Dodecanoate (n-C12:0); W-hydroxyl arachidonic acid; Gama-carboxyethyl-hydroxychroman; Spermine monoaldehyde; Thromboxane-b2; Reverse-triiodthyronine; Lithocholate; Taurolithocholate; Spermine dialdehyde; Spermidine monoaldehyde 1; Spermidine monoaldehyde 2; Spermidine dialdehyde; Hypothiocyanite; 3-oxodocosanoyl-CoA(4-); Glycolithocholate; Ursodeoxycholate; Tauroursodeoxycholate; Glycoursodeoxycholate; Sulfoglycolithocholate(2-); Maltononaose; 2-[(4R)-4-[(1S,2S,5R,7R,10R,11S,14R,15R)-2,15-dimethyl-5-(sulfonatooxy)tetracyclo[8.7.0.0^{2,7}.0^{11,15}]heptadecan-14-yl]pentanamido]ethane-1-sulfonate; Maltodecaose; Beta-casomorphin; Neocasomorphin; Glutathionyl-leuc4; S-glutathionyl-2-4-dinitrobenzene; S-glutathionyl-ethacrynic-acid; Prostaglandin A1(1-); Apelin-13; Hypochlorous acid; Prostaglandin A2; Prostaglandin-b1; Prostaglandin-b2; Beta-casomorphin (1-6); Neocasomorphin (1-5); Apelin (1-12); Prostaglandin C1(1-); Prostaglandin-c2; Nitryl chloride; Kinetensin; Ile-Ala-Arg-Arg-His-Pro-Tyr-Phe-Leu; Prostaglandin-d1; Prostaglandin-d3; Prostaglandin E3; Prostaglandin-f1alpha; Prostaglandin-f2beta; Prostaglandin-g2; Kinetensin 1-7; Kinetensin 1-8; Neuromedin N; Neuromedin N (1-4); Alpha-CEHC-glucuronide; Gama-CEHC-glucuronide; Sulfochenodeoxycholate; L Cystine; N-acetyl-seryl-aspartyl-lysyl-proline; N-acetyl-seryl-aspartate; Lysyl-proline; Clupanodonic acid; R total 2 position; R total 3 position; Rtotal c; ApoA1; Tyr-194 of apo-glycogenin protein (primer for glycogen synthesis); L Arabinitol; 2-Oxoglutarate; Beta-Alanine; D-Alanine; Acetate; Acetoacetate; L-Alanine; D-Alanyl-D-alanine; Acetaldehyde; Acetone; Type IIIA glycolipid; Type IIIAb; N-Acetyl-D-glucosamine; Acetylcholine; Aldstrn c; AMP; Andrstrn c.

Boundary reactions, extracellular space, leaves the system: Androsterone glucuronide; Anthranilate; N-Acetyl-D-mannosamine; Sialyl (1,3) sialyl (2,6) galactosylgloboside; Antipyrene c; Alpha-Pinene-oxide; Sialyl (2,3) sialyl (2,6) galactosylgloboside; 3',8'-LD1; Disialyl galactosylgloboside; (+)-alpha-Pinene; 20alpha-Hydroxyprogesterone; VI3NeuAc-nLc6Cer; Aquacob(III)alamin; Adenine; Adenosine; L-Arabinose; Arachidic acid; Arachidyl coenzyme A; ADP; Adenosylcobalamin; ADPribose 2'-phosphate; ADPribose; Arachidonic acid; L-Ascorbate; Adrenic acid; Adrenaline; Aflatoxin c; Etiocholan-3alpha-ol-17-one 3-glucuronide; S-Adenosyl-L-homocysteine; 2-Amino-4-hydroxy-6-(erythro-1,2,3-trihydroxypropyl)dihydropteridine triphosphate; D-Aspartate; ATP; 5-Amino-1-(5-Phospho-D-ribosyl)imidazole-4-carboxamide; 1-alkyl 2-lysoglycerol 3-phosphocholine; Alpha-Tocopherol; Alpha-Tocotrienol; Beta-glucans; (R)-3-Hydroxybutanoate; Cysteamine; Bilirubin beta-diglucuronide; Bilirubin monoglucuronide; Bilirubin cytosol; Cytidine; Deoxyadenosine; Diglyceride; Biocyt c; Biotin; Butyrate (n-C4:0); Decanoate (n-C10:0); Deoxycholate; Beta-Tocopherol; Benzoate; Docosa-4,7,10,13,16-pentaenoic acid (n-6); Deoxycytidine; Sebacoyl carnitine; decanedioyl carnitin; Butyryl carnitine; Succinyl carnitine; Tiglyl carnitine; (E)-2-methylbut-2-enoyl carnitin; Adipoyl carnitine; 5-Carboxypentanoyl carnitine; Debrisoquine c; Chenodeoxyglycocholate; DGMP; Deoxyguanosine; DGTP; Octanoyl carnitine; Dihydroxyacetone; Suberyl carnitine; octanedioyl carnitine; Calcium; Dihydroxyacetone phosphate; Dehydroascorbate; Dehydroepiandrosterone sulfate; CAMP; L-Carnosine; Beta-Carotene; 7,8-Dihydrofolate; Digalactosylceramidesulfate; (-)-trans-carveol; N-Carbamoyl-L-aspartate; Calcitroic acid (D3); Deoxyinosine; Dihomo-gamma-linolenic acid (n-6); Dmantipyrine c; 2,6 dimethylheptanoyl carnitine; Behenate, Docosanoate; CDP; Cys Gly; Dopamine; Dopamine 3-O-sulfate; Dephospho-CoA; Deoxyribose; Cholate c; Heparan sulfate proteoglycan; DTDP; Chsterol c; DTMP; DTTP; Deoxyuridine; Chtn c; Citrate; 8,9 epxoy aflatoxin B1; Ebastine c; Hydroxylated ebastine; L-Citrulline; Eicosatetranoic acid; Chloride; CMP; Elaidic acid; CO2; Carbon monoxide; Coenzyme A; Estradiol c; 17beta-estradiol 3-glucosiduronic acid; 16-Glucuronide-estriol; Estrone 3-glucosiduronic acid; Estrone 3-sulfate; Coumarin; 2H-1-Benzopyran-2-one; Creatine cytosol; N-acylsphingosine; Ethanol; Flavin adenine dinucleotide oxidized; Ceramide 1-phosphate(2-); L-Carnitine; Crtsl c; Corticosterone; Formaldehyde; Iron (Fe3+); Cervonic acid, C22:6 n-3; FMN; Cytosine; Chondroitin sulfate A (GalNAc4S-GlcA) proteoglycan; Formate; D-Fructose; III3Fuc-nLc6Cer; Chondroitin sulfate B / dermatan sulfate (IdoA2S-GalNAc4S) proteoglycan; Chondroitin sulfate C (GalNAc6S-GlcA) proteoglycan; Chondroitin sulfate D (GlcNAc6S-GlcA2S) proteoglycan; Chondroitin sulfate E (GalNAc4,6diS-GlcA) proteoglycan; Lea glycolipid; L-Fucose; 10-formyltetrahydrofolate-[Glu](5); (Gal)2 (GalNAc)1 (Glc)1 (GlcNAc)1 (LFuc)2 (Cer)1; IV3-a-NeuAc,III3-a-Fuc-nLc4Cer; CTP; Hydrogen cyanide; IV3-a-Neu5Ac,III4-a-Fuc-Lc4Cer; 10-formyltetrahydrofolate-[Glu](6); Ley glycolipid; V3Fuc,III3Fuc-nLc6Cer; D-Glucuronate; 10-formyltetrahydrofolate-[Glu](7).

Boundary reactions, extracellular space, leaves the system: (Gal)4 (Glc)1 (GlcNAc)3 (LFuc)3 (Cer)1; (Gal)3 (Glc)1 (GlcNAc)2 (LFuc)3 (Cer)1; Leb glycolipid; Lacto-N-fucopentaosyl III ceramide; (Gal)3 (Glc)1 (GlcNAc)1 (LFuc)2 (Cer)1; Beta glucan-glycocholate complex; Beta glucan-taurocholic acid complex; Beta glucan-taurodeoxycholic acid complex; L-Glutamate; Fucosyl galactosylgloboside; D-Glucose 1-phosphate; 10-Formyltetrahydrofolate; D-Galactose; 5 L Glutamyl L alanine; Fatty acid 11-cis-retinol; Glycine; Glycine betaine; Gal-GlcNAc-Gal globoside; (Gal)3 (Glc)1 (GlcNAc)1 (LFuc)1 (Cer)1; (Gal)4 (Glc)1 (GlcNAc)2 (LFuc)1 (Cer)1; (Gal)6 (Glc)1 (GlcNAc)3 (LFuc)2 (Cer)1; (S)-Glycerate; Glycerol; Gal-Gal-Gal-Gal-Gal-Glc-Cer; 13-cis-retinoyl glucuronide; D-galactosyl-N-acylsphingosine; Glycylglycine; Glycogen, structure 2 (glycogenin-1,6-{7[1,4-Glc], 4[1,4-Glc]}); D-Glucosamine; 1 acyl phosphoglycerol; Globoside; Glycogen, structure 4 (glycogenin-1,6-{2[1,4-Glc], [1,4-Glc]}); Glycogen, structure 5 (glycogenin-2[1,4-Glc]); Glycocholate; 1 Methylnicotinamide; GD1beta; GD1c; GDP; Glycylleucine; Glycylphenylalanine; Glycylproline; Glycylsarcosine; GMP; 2',3'-Cyclic UMP; GP1c; GP1c alpha; GQ1b; Linoleic acid (all cis C18:2) n-6; Alpha-Linolenic acid, C18:3, n-3; Gamma-linolenic acid; Lysophosphatidylcholine; GQ1balpha; Guanosine; GT1a; 24R,25-Dihyoxyvitamin D2; Oxidized glutathione; Reduced glutathione; GTP; Monoacylglycerol 2; L-Malate; Malonyl CoA; Guanine; 24R,25-Dihydroxyvitamin D3; Gums; Guar gum-deoxyxholic acid complex; Maltose; Maltoheptaose; Maltohexaose; Guar gum-glycocholate complex; Maltopentaose; Guar gum-taurocholic acid complex; 2,4 dihydroxy nitrophenol; Hydrogen peroxide; Hyaluronan; Hyaluronan biosynthesis, precursor 1; Maltotriose; Maltotetraose; D-Mannose; Methanol; Metanephrine; 3-mercaptolactate-cysteine disulfide; 25-Hydroxyvitamin D2; Methylglyoxal; Umbelliferone; 7-Hydroxy-2H-1-Benzopyran-2-one; Hexadecanoate (n-C16:0); Hexadecenoate (n-C16:1); N-Acetyl-beta-D-glucosaminyl-1,2-alpha-D-mannosyl-1,3-(N-acetyl-beta-D-glucosaminyl-1,2-alpha-D-mannosyl-1,6)-(N-acetyl-beta-D-glucosaminyl-1,4)-beta-D-mannosyl-1,4-N-acetyl-beta-D-glucosaminyl-R; 4,17 dihydroxy estradiol; 25-Hydroxyvitamin D3; Sodium; Nicotinate; Psyllium-taurocholic acid complex; Nicotinamide adenine dinucleotide; Nicotinamide adenine dinucleotide phosphate; Nicotinamide; Ammonium; Hexacosanoate n C260; Histamine extracellular; L-Homoserine; Heptadecanoate C170; Hydroxylated taxol; Hypotaurine; 2-Aminoethanesulfinic acid; I c; L-Iduronate; Nifedipine c; Nitrite; Nitric oxide; Naphthalene; Norepinephrine; Sulfate derivative of norepinephrine; Nervonic acid; IDP; IMP; Myo-Inositol; Inosine; Superoxide anion; Isovaleryl carnitine; 9-O-Acetylated GD3; Psyllium-taurodeoxycholic acid complex; 9-O-Acetylated GT3; Octadecanoate (n-C18:0); Potassium; Keratan sulfate I, degradation product 1; Keratan sulfate I; Octadecenoate (n-C18:1); Octanoate (n-C8:0); Keratan sulfate II (core 2-linked); Pentadecanoate C150; Keratan sulfate II (core 4-linked); D-Lactate; Hydroxide ion; Omeprazole c; Naphthalene epoxide; Ornithine; L-Lactate; Orotate; Putrescine; Lactose; Oxalate; Pantetheine; 1-alkyl 2-acteylglycerol 3-phosphocholine; Pantetheine 4'-phosphate; Phosphatidylcholine; Phosphatidylethanolamine; Pectins; Leucylglycine; Leukotriene A4 cytosol; Leukotriene B4(1-); Leukotriene C4 ER; Leukotriene D4 ER.

Boundary reactions, extracellular space, leaves the system: Leukotriene E4 cytosol; Pectin-deoxycholic acid complex; Pectin-glycocholate complex; Pyridoxamine; Pectin-taurocholic acid complex; Peptidyl-L-lysine; Leukotriene F4 cytosol; Leucylleucine; Lignoceric acid; Perillyl alcohol; Phosphatidylglycerol(1-); Pyridoxal 5'-phosphate; Alpha-N-Phenylacetyl-L-glutamine; Limnen c; Lipoate; Linoelaidic acid (all trans C18:2); Protoheme C34H30FeN4O4; Pyridoxal; Phylloquinone; Phytanic acid; (R)-Pantothenate; Uracil; Pyruvate; Propionate (n-C3:0); Ubiquinone-10; Diphosphate; Prgstrn c; D-Proline; L-Prolinylglycine; Prostaglandin D2; Urate; Urea; Uridine; UTP; Vaccenic acid; Vitamin D2; ergocalciferol; Prostaglandin E1; Prostaglandin E2; Prostaglandin F2alpha; Ubiquinol-10; Prostaglandin H2; Prostaglandin I2; 5-Phospho-alpha-D-ribose 1-diphosphate; Calciol; (+)-Vitamin D3; Omega hydroxy dodecanoate (n-C12:0); Omega hydroxy hexadecanoate (n-C16:0); Phosphatidylserine; Psyllium; W hydroxy testosterone; 19-Hydroxytestosterone; Ribitol; Omega hydroxy tetradecanoate (n-C14:0); Psillium-glycocholic acid complex; Fatty acid retinol; Cholesterol ester; Cholesterol ester; 9-cis-retinol; 7-alpha,24(S)-Dihydroxycholesterol; 7-alpha,25-Dihydroxycholesterol; 7-alpha,27-Dihydroxycholesterol; D-Xylose; Xylitol; Gamma-Tocopherol; 11-cis-Retinol; All-trans-Retinol; Retinoate; Retinoyl glucuronide; D-Ribose; Riboflavin; PA6; De-Fuc form of PA6; Sarcosine; D-Sorbitol; Selenate; D-Serine; S-Sulfo-L-cysteine; Sl L c; Sphingosylphosphorylcholine; Sphinganine 1 phosphate; Sphingosine 1-phosphate; Spermidine; Spermine; Serotonin; Starch, structure 1 (1,6-{7[1,4-Glc], 4[1,4-Glc]}); Starch, structure 2 (1,6-{2[1,4-Glc], [1,4-Glc]}); Stearidonic acid C18:4, n-3; Succinate; Sucrose; Triglyceride; D-Tagatose; Taurine; Paclitaxel; Taurocholic acid; Thiocyanate; Taurochenodeoxycholate; Tetradecanoyl carnitine; Taurodeoxycholate; Tetracosahexaenoic acid, n-3; Tetracosapentaenoic acid, n-3; Tetracosapentaenoic acid, n-6; Tetracosatetraenoic acid n-6; 5,6,7,8-Tetrahydrofolate; Thiamin; Thiamin monophosphate; Thiamin triphosphate; Thymine; Thymidine; L-Thyroxine; Timnodonic acid C20:5, n-3; Tolbutamide c; Trehalose; Triiodothyronine; Triiodothyronine sulfate; Tststerone c; Testosterone 3-glucosiduronic acid; Tststerones c; Thiosulfate; Tetradecanoate (n-C14:0); Thromboxane A2; Tyramine O-sulfate; UDP; UDPglucose; UDPgalactose; UMP.

Boundary reactions, extracellular space, both ways: L-Arginine; L-Asparagine; L-Aspartate; L-Cysteine; Choline; Fe2+; Folate; L-Glutamine; D-Glucose; L-Lysine; H2O; H+; Bicarbonate; L-Methionine; L-Histidine; Hypoxanthine; L-Isoleucine; O2; L-Leucine; L-Phenylalanine; Pyridoxine; Phosphate; L-Proline; L-Valine; L-Serine; Sulfate; L-Threonine; L-Tryptophan; L-Tyrosine.